Reaction catalysed:
- sn-glycerol 3-phosphate + an acyl-CoA = a 1-acyl-sn-glycero-3-phosphate + CoA
Rhea reactions: sn-glycerol 3-phosphate + an acyl-CoA = a 1-acyl-sn-glycero-3-phosphate + CoA (RHEA:15325)
Pathways recorded on its proteins:
- Phospholipid metabolism; CDP-diacylglycerol biosynthesis; CDP-diacylglycerol from sn-glycerol 3-phosphate (176)
- Lipid metabolism; phospholipid metabolism (42)
- Glycerolipid metabolism; triacylglycerol biosynthesis (8)
- Lipid metabolism; glycerolipid metabolism (2)

Swiss-Prot proteins (221 in 161 organisms):
- Actinobacillus pleuropneumoniae serotype 3 (strain JL03): plsB (B0BQ47)
- Actinobacillus pleuropneumoniae serotype 5b (strain L20): plsB (A3N1B3)
- Actinobacillus pleuropneumoniae serotype 7 (strain AP76): plsB (B3GXZ3)
- Actinobacillus succinogenes (strain ATCC 55618 / DSM 22257 / CCUG 43843 / 130Z): plsB (A6VQ68)
- Aeromonas hydrophila subsp. hydrophila (strain ATCC 7966 / DSM 30187 / BCRC 13018 / CCUG 14551 / JCM 1027 / KCTC 2358 / NCIMB 9240 / NCTC 8049): plsB (A0KEQ0)
- Aliivibrio fischeri (strain ATCC 700601 / ES114) (Vibrio fischeri): plsB (Q5E208)
- Aliivibrio fischeri (strain MJ11) (Vibrio fischeri): plsB (B5FCB3)
- Aliivibrio salmonicida (strain LFI1238) (Vibrio salmonicida (strain LFI1238)): plsB (B6ENU1)
- Alteromonas mediterranea (strain DSM 17117 / CIP 110805 / LMG 28347 / Deep ecotype): plsB (B4S1W8)
- Arabidopsis thaliana (Mouse-ear cress): GPAT1 (Q9SHJ5), GPAT2 (Q9FZ22), GPAT3 (Q9SYJ2), GPAT5 (Q9CAY3), GPAT7 (Q9LHS7), GPAT8 (Q5XF03), GPAT9 (Q8GWG0), ATS1 (Q43307)
- Baumannia cicadellinicola subsp. Homalodisca coagulata: plsB (Q1LU65)
- Bos taurus (Bovine): GPAM (Q5GJ77), GPAT4 (A3FPG8)
- Caenorhabditis elegans: acl-6 (Q22949)
- Carthamus tinctorius (Safflower): Q42713
- Colwellia psychrerythraea (strain 34H / ATCC BAA-681) (Vibrio psychroerythus): plsB (Q48AL2)
- Cucumis sativus (Cucumber): Q39639
- Cucurbita moschata (Winter crookneck squash) (Cucurbita pepo var. moschata): ATS1 (Q9FEQ0), ATS1 (P10349)
- Danio rerio (Zebrafish) (Brachydanio rerio): gpat3 (Q6DG38), agpat9l (A3KGT9)
- Ectopseudomonas mendocina (strain ymp) (Pseudomonas mendocina): plsB (A4XWX9)
- Edwardsiella ictaluri (strain 93-146): plsB (C5B706)
- Enterobacter sp. (strain 638): plsB (A4W5F4)
- Escherichia coli (strain 55989 / EAEC): plsB (B7LAY9), plsY (B7LGZ5)
- Escherichia coli (strain ATCC 8739 / DSM 1576 / NBRC 3972 / NCIMB 8545 / WDCM 00012 / Crooks): plsB (B1IUL1), plsY (B1IRQ7)
- Escherichia coli (strain K12 / DH10B): plsB (B1XC40), plsY (B1XG64)
- Escherichia coli (strain K12 / MC4100 / BW2952): plsB (C5A134), plsY (C4ZQX6)
- Escherichia coli (strain K12): plsB (P0A7A7), plsY (P60782)
- Escherichia coli (strain SE11): plsB (B6I5Q6), plsY (B6I430)
- Escherichia coli (strain SMS-3-5 / SECEC): plsB (B1LPK6), plsY (B1LF51)
- Escherichia coli (strain UTI89 / UPEC): plsB (Q1R3P5), plsY (Q1R6S2)
- Escherichia coli O127:H6 (strain E2348/69 / EPEC): plsB (B7UPK2), plsY (B7UIW7)
- Escherichia coli O139:H28 (strain E24377A / ETEC): plsB (A7ZUR3), plsY (A7ZRU0)
- Escherichia coli O157:H7: plsB (P58130), plsY (P60784)
- Escherichia coli O157:H7 (strain EC4115 / EHEC): plsB (B5Z182), plsY (B5YR99)
- Escherichia coli O17:K52:H18 (strain UMN026 / ExPEC): plsB (B7NFY5), plsY (B7ND48)
- Escherichia coli O1:K1 / APEC: plsB (A1AIL8), plsY (A1AFY1)
- Escherichia coli O45:K1 (strain S88 / ExPEC): plsB (B7MJ31), plsY (B7MAZ5)
- Escherichia coli O6:H1 (strain CFT073 / ATCC 700928 / UPEC): plsB (P0A7A8), plsY (P60783)
- Escherichia coli O6:K15:H31 (strain 536 / UPEC): plsY (Q0TD47)
- Escherichia coli O7:K1 (strain IAI39 / ExPEC): plsB (B7NS05), plsY (B7NJS2)
- Escherichia coli O8 (strain IAI1): plsB (B7M7V4), plsY (B7LZK9)
- Escherichia coli O81 (strain ED1a): plsB (B7N2P8), plsY (B7N0K9)
- Escherichia coli O9:H4 (strain HS): plsB (A8A7E1), plsY (A8A4L4)
- Escherichia fergusonii (strain ATCC 35469 / DSM 13698 / CCUG 18766 / IAM 14443 / JCM 21226 / LMG 7866 / NBRC 102419 / NCTC 12128 / CDC 0568-73): plsB (B7LL13), plsY (B7LQD7)
- Gallus gallus (Chicken): GPAT3 (Q5ZLL8)
- Glaesserella parasuis serovar 5 (strain SH0165) (Haemophilus parasuis): plsB (B8F321)
- Haemophilus ducreyi (strain 35000HP / ATCC 700724): plsB (Q7VNI5)
- Haemophilus influenzae (strain 86-028NP): plsB (Q4QMF0)
- Haemophilus influenzae (strain ATCC 51907 / DSM 11121 / KW20 / Rd): plsB (P44857)
- Haemophilus influenzae (strain PittEE): plsB (A5UDX7)
- Haemophilus influenzae (strain PittGG): plsB (A5UHQ2)
- Hamiltonella defensa subsp. Acyrthosiphon pisum (strain 5AT): plsB (C4K8M7)
- Histophilus somni (strain 129Pt) (Haemophilus somnus): plsB (Q0I2G8)
- Homo sapiens (Human): GPAM (Q9HCL2), GPAT2 (Q6NUI2), GPAT3 (Q53EU6), GPAT4 (Q86UL3)
- Klebsiella pneumoniae subsp. pneumoniae (strain ATCC 700721 / MGH 78578): plsB (A6TGV0)
- Klebsiella variicola (strain 342) (Klebsiella pneumoniae): plsB (B5XXZ1)
- Medicago truncatula (Barrel medic) (Medicago tribuloides): RAM2 (K7PEY4)
- Mus musculus (Mouse): Gpam (Q61586), Gpat2 (Q14DK4), Gpat3 (Q8C0N2), Gpat4 (Q8K2C8)
- Mycobacterium bovis (strain ATCC BAA-935 / AF2122/97): plsB (Q7TYH5)
- Mycobacterium bovis (strain BCG / Pasteur 1173P2): plsB (A1KLH6)
- Mycobacterium bovis (strain BCG / Tokyo 172 / ATCC 35737 / TMC 1019): plsB (C1AEU7)
- Mycobacterium leprae (strain Br4923): plsB (B8ZRA3)
- Mycobacterium leprae (strain TN): plsB (Q9X7B0)
- Mycobacterium marinum (strain ATCC BAA-535 / M): plsB (B2HNJ0)
- Mycobacterium tuberculosis (strain ATCC 25177 / H37Ra): plsB (A5U5H8)
- Mycobacterium tuberculosis (strain ATCC 25618 / H37Rv): plsB (P9WI61)
- Mycobacterium tuberculosis (strain CDC 1551 / Oshkosh): plsB (P9WI60)
- Pasteurella multocida (strain Pm70): plsB (Q9CLN7)
- Pectobacterium atrosepticum (strain SCRI 1043 / ATCC BAA-672) (Erwinia carotovora subsp. atroseptica): plsB (Q6D9I7)
- Pectobacterium carotovorum subsp. carotovorum (strain PC1): plsB (C6DKD0)
- Petunia hybrida (Petunia): RAM2 (A0A0M4FCN7)
- Phaseolus vulgaris (Kidney bean) (French bean): PLSB (Q43822)
- Photorhabdus laumondii subsp. laumondii (strain DSM 15139 / CIP 105565 / TT01) (Photorhabdus luminescens subsp. laumondii): plsB (Q7MZB7)
- Pisum sativum (Garden pea) (Lathyrus oleraceus): GPAT (P30706)
- Pongo abelii (Sumatran orangutan) (Pongo pygmaeus abelii): GPAT4 (Q5R6J7)
- Proteus mirabilis (strain HI4320): plsB (B4EYR5)
- Pseudoalteromonas atlantica (strain T6c / ATCC BAA-1087): plsB (Q15MZ1)
- Pseudoalteromonas translucida (strain TAC 125): plsB (Q3IF27)
- Pseudomonas aeruginosa (strain ATCC 15692 / DSM 22644 / CIP 104116 / JCM 14847 / LMG 12228 / 1C / PRS 101 / PAO1): plsB (Q9HXW7)
- Pseudomonas aeruginosa (strain LESB58): plsB (B7V2U0)
- Pseudomonas aeruginosa (strain UCBPP-PA14): plsB (Q02RE5)
- Pseudomonas entomophila (strain DSM 28517 / CCUG 61470 / CECT 7985 / L48): plsB (Q1I610)
- Pseudomonas fluorescens (strain ATCC BAA-477 / NRRL B-23932 / Pf-5): plsB (Q4KHJ1)
- Pseudomonas fluorescens (strain Pf0-1): plsB (Q3KHC9)
- Pseudomonas fluorescens (strain SBW25): plsB (C3K4R1)
- Pseudomonas paraeruginosa (strain DSM 24068 / PA7) (Pseudomonas aeruginosa (strain PA7)): plsB (A6V1B5)
- Pseudomonas putida (strain ATCC 47054 / DSM 6125 / CFBP 8728 / NCIMB 11950 / KT2440): plsB (Q88MQ0)
- Pseudomonas putida (strain ATCC 700007 / DSM 6899 / JCM 31910 / BCRC 17059 / LMG 24140 / F1): plsB (A5W867)
- Pseudomonas putida (strain GB-1): plsB (B0KS79)
- Pseudomonas putida (strain W619): plsB (B1JBS6)
- Pseudomonas savastanoi pv. phaseolicola (strain 1448A / Race 6) (Pseudomonas syringae pv. phaseolicola (strain 1448A / Race 6)): plsB (Q48F46)
- Pseudomonas syringae pv. syringae (strain B728a): plsB (Q4ZWU3)
- Pseudomonas syringae pv. tomato (strain ATCC BAA-871 / DC3000): plsB (Q886Q7)
- Rattus norvegicus (Rat): Gpam (P97564), Gpat2 (D3ZI76), Gpat3 (Q4V8J4)
- Saccharomyces cerevisiae (strain ATCC 204508 / S288c) (Baker's yeast): SCT1 (P32784), GPT2 (P36148)
- Salmonella agona (strain SL483): plsB (B5F1Q4), plsY (B5F6A3)
- Salmonella arizonae (strain ATCC BAA-731 / CDC346-86 / RSK2980): plsB (A9MGP8), plsY (A9MPV6)
- Salmonella choleraesuis (strain SC-B67): plsB (Q57GZ2), plsY (Q57JQ2)
- Salmonella dublin (strain CT_02021853): plsB (B5FQQ9), plsY (B5FHU2)
- Salmonella enteritidis PT4 (strain P125109): plsB (B5QZ60), plsY (B5QZ43)
- Salmonella gallinarum (strain 287/91 / NCTC 13346): plsB (B5R7T4), plsY (B5REG5)
- Salmonella heidelberg (strain SL476): plsB (B4TDL8), plsY (B4TI58)
- Salmonella newport (strain SL254): plsB (B4T1T0), plsY (B4T677)
- Salmonella paratyphi A (strain AKU_12601): plsB (B5BJV8), plsY (B5BG18)
- Salmonella paratyphi A (strain ATCC 9150 / SARB42): plsB (Q5PL16), plsY (Q5PC79)
- Salmonella paratyphi B (strain ATCC BAA-1250 / SPB7): plsB (A9N1L4), plsY (A9N5Y5)
- Salmonella paratyphi C (strain RKS4594): plsB (C0Q4E0)
- Salmonella schwarzengrund (strain CVM19633): plsB (B4TQQ3), plsY (B4TVU1)
- Salmonella typhi: plsB (Q8Z1T6), plsY (P67162)
- Salmonella typhimurium (strain LT2 / SGSC1412 / ATCC 700720): plsB (Q8ZKH9), plsY (P67161)
- Serratia proteamaculans (strain 568): plsB (A8GKB6)
- Shewanella amazonensis (strain ATCC BAA-1098 / SB2B): plsB (A1SBC6)
- Shewanella baltica (strain OS155 / ATCC BAA-1091): plsB (A3CYX8)
- Shewanella baltica (strain OS185): plsB (A6WU04)
- Shewanella baltica (strain OS195): plsB (A9KUW7)
- Shewanella baltica (strain OS223): plsB (B8ECL8)
- Shewanella denitrificans (strain OS217 / ATCC BAA-1090 / DSM 15013): plsB (Q12ID7)
- Shewanella frigidimarina (strain NCIMB 400): plsB (Q089E1)
- Shewanella halifaxensis (strain HAW-EB4): plsB (B0TNU4)
- Shewanella loihica (strain ATCC BAA-1088 / PV-4): plsB (A3QIU8)
- Shewanella oneidensis (strain ATCC 700550 / JCM 31522 / CIP 106686 / LMG 19005 / NCIMB 14063 / MR-1): plsB (Q8E8Q9)
- Shewanella pealeana (strain ATCC 700345 / ANG-SQ1): plsB (A8H9R9)
- Shewanella piezotolerans (strain WP3 / JCM 13877): plsB (B8CUW9)
- Shewanella putrefaciens (strain CN-32 / ATCC BAA-453): plsB (A4YC03)
- Shewanella sediminis (strain HAW-EB3): plsB (A8FPP1)
- Shewanella sp. (strain ANA-3): plsB (A0L2D7)
- Shewanella sp. (strain MR-4): plsB (Q0HDL6)
- Shewanella sp. (strain MR-7): plsB (Q0HPW7)
- Shewanella sp. (strain W3-18-1): plsB (A1RE94)
- Shewanella woodyi (strain ATCC 51908 / MS32): plsB (B1KM69)
- Shigella boydii serotype 18 (strain CDC 3083-94 / BS512): plsB (B2TX75), plsY (B2U1G3)
- Shigella boydii serotype 4 (strain Sb227): plsB (Q31TU9), plsY (Q31WX6)
- Shigella dysenteriae serotype 1 (strain Sd197): plsB (Q327U8), plsY (Q32BQ6)
- Shigella flexneri: plsB (Q7UBC6), plsY (P59252)
- Shigella flexneri serotype 5b (strain 8401): plsB (Q0SXQ8), plsY (Q0T0K4)
- Shigella sonnei (strain Ss046): plsB (Q3YUU3), plsY (Q3YXI3)
- Sodalis glossinidius (strain morsitans): plsB (Q2NR08)
- Spinacia oleracea (Spinach): GAT (Q43869)
- Sus scrofa (Pig): GPAM (F1S5L4)
- Vibrio atlanticus (strain LGP32) (Vibrio splendidus (strain Mel32)): plsB (B7VM97)
- Vibrio cholerae serotype O1 (strain ATCC 39315 / El Tor Inaba N16961): plsB (Q9KVP8)
- Vibrio cholerae serotype O1 (strain ATCC 39541 / Classical Ogawa 395 / O395): plsB (A5F4F5)
- Vibrio cholerae serotype O1 (strain M66-2): plsB (C3LPT5)
- Vibrio parahaemolyticus serotype O3:K6 (strain RIMD 2210633): plsB (Q87KN0)
- Vibrio vulnificus (strain CMCP6): plsB (Q8DD48)
- Vibrio vulnificus (strain YJ016): plsB (Q7MQ86)
- Xanthomonas campestris pv. campestris (strain ATCC 33913 / DSM 3586 / NCPPB 528 / LMG 568 / P 25): plsB (Q8P3E3)
- Xanthomonas citri pv. citri (strain 306): plsB (Q8PES0)
- Xenopus laevis (African clawed frog): gpat3 (Q68F37)
- Xylella fastidiosa (strain 9a5c): plsB (Q9PEJ7)
- Xylella fastidiosa (strain M12): plsB (B0U229)
- Xylella fastidiosa (strain M23): plsB (B2I7N1)
- Xylella fastidiosa (strain Temecula1 / ATCC 700964): plsB (Q87EJ1)
- Yersinia enterocolitica serotype O:8 / biotype 1B (strain NCTC 13174 / 8081): plsB (A1JRU2)
- Yersinia pestis: plsB (Q8ZJ18)
- Yersinia pestis (strain Pestoides F): plsB (A4TRU7)
- Yersinia pestis bv. Antiqua (strain Antiqua): plsB (Q1C0T9)
- Yersinia pestis bv. Antiqua (strain Nepal516): plsB (Q1CE96)
- Yersinia pseudotuberculosis serotype I (strain IP32953): plsB (Q66FG9)
- Yersinia pseudotuberculosis serotype IB (strain PB1/+): plsB (B2K1U5)
- Yersinia pseudotuberculosis serotype O:1b (strain IP 31758): plsB (A7FN98)
- Yersinia pseudotuberculosis serotype O:3 (strain YPIII): plsB (B1JNE5)

This is EC 2.3.1.15, glycerol-3-phosphate 1-O-acyltransferase.
Other names: glycerol-3-phosphate O-acyltransferase
Class: Transferases (EC 2.-.-.-) > Acyltransferases (EC 2.3.-.-) > Transferring groups other than amino-acyl groups (EC 2.3.1.-)
Comments:
- Acyl-[acyl-carrier-protein] can also act as acyl donor.
- Acts only with derivatives of fatty acids of chain length above C10.
